iLJ478: Glucuronate Metabolism
Organism: Thermotoga maritima MSB8
5 reactions and 5 genes.

1. Glucuronate isomerase (D-glucuronate) (GUI1), EC 5.3.1.12
   D-Glucuronate ⇌ D-Fructuronate  (cytosol)
   Genes: TM0064

2. Mannonate oxidoreductase (MANAO), EC 1.1.1.57
   D-Mannonate + NAD+ ⇌ D-Fructuronate + H+ + NADH  (cytosol)
   Genes: TM0068

3. D-mannonate hydrolyase (MNNH), EC 4.2.1.8
   D-Mannonate ⇌ 2-Dehydro-3-deoxy-D-gluconate + H2O  (cytosol)
   Genes: TM0069

4. 2-dehydro-3-deoxygluconokinase (DDGLK), EC 2.7.1.45, 2.7.1.178
   2-Dehydro-3-deoxy-D-gluconate + ATP ⇌ 2-Dehydro-3-deoxy-D-gluconate 6-phosphate + ADP + H+  (cytosol)
   Genes: TM0067

5. 2-dehydro-3-deoxy-phosphogluconate aldolase (EDA), EC 4.1.2.14, 4.1.2.55
   2-Dehydro-3-deoxy-D-gluconate 6-phosphate ⇌ Glyceraldehyde 3-phosphate + Pyruvate  (cytosol)
   Genes: TM0066